Pathway figure: Schematic representation of Cyclic GMP-AMP synthase (cGAS)/Stimulator of interferon genes(STING) signaling mediated T cell priming in tumor microenvironment
Paper: cGAS/STING Pathway in Cancer: Jekyll and Hyde Story of Cancer Immune Response. Debojit Bose. Int J Mol Sci. 2017 Nov;18(11):2456. PMC5713423, F1
Possible Homo sapiens genes, matched automatically to the figure's text: CD86, CGAS, CD80
Possible Mus musculus genes, matched automatically to the figure's text: Cd86, Cgas, Cd80

Caption: Schematic representation of Cyclic GMP-AMP synthase (cGAS)/Stimulator of interferon genes(STING) signaling mediated T cell priming in tumor microenvironment. A and G denotes Adenosine monophosphate (AMP) and Guanosine monophosphate (GMP) respectively.
